Oncogenic mechanisms of EBV in nasopharyngeal carcinoma
Viral oncogenesis in cancer: from mechanisms to therapeutics. Qing Xiao, et al. Signal Transduct Target Ther. 2025;10(NA). PMC12066790, F7

Oncogenic mechanisms of EBV in nasopharyngeal carcinoma. a Progression of NPC caused by EBV. b EBV induces genetic instability through inhibition of DNA repair, increased DNA methylation, chromosomal breaks at 11q23, and telomere elongation. c EBV promotes cell proliferation by activating NF-κB, Hedgehog, mTOR signaling pathways. d EBV accelerates G1/S progression in host cells by downregulating GSK3β expression, promoting degradation of p18, and activating the JAK2/STAT3 signaling pathway. e EBV infection promotes anti-apoptotic protein expression, inactivates pro-apoptotic proteins, reduces fumarate hydratase (FH) activity, and inhibits ferroptosis through the p62-Keap1-NRF2 pathway. f EBV evades immune surveillance by modulating PD-L1, MIC-A/B, and B7-H3 expression, and induces lactate, creatinine, and cytokine release, which recruits Treg cells and expands myeloid-derived suppressor cells (MDSCs), creating an immunosuppressive microenvironment. g EBV proteins promote cytokine/chemokine release, inhibit monocyte recruitment, induce TAM, and enhance mitochondrial activity via ROS suppression. h EBV-encoded proteins activate ANXA3-HIF-1α-VEGF and PI3K/AKT/mTOR/HIF-1α pathways to promote angiogenesis. i EBV stimulates glycolysis, increases glutamine uptake, and inhibits lipid degradation via the mTORC1/NF-κB and HIF-1α pathways. Red text: EBV components; Black text: host cell components; Direct oncogenesis: b–e; Indirect oncogenesis: f–i. This figure was created with BioRender.com

Candidate Homo sapiens genes, from OCR of the figure and alias matching: ROS1, CDKN2A, TGFBR2, MTOR, EGFR, AHR, FH, KEAP1, GPX4, SLC7A11, BAD, ATR, TAM, ANXA3, CCL22, TNFAIP3, SMAD2, SMAD4, STAT3, JAK2, LDHA, HK2, GLUD1, GLUD2
